MicroRNA Expression in Circulating Leukocytes and Bioinformatic Analysis of Patients With Moyamoya Disease
MicroRNA Expression in Circulating Leukocytes and Bioinformatic Analysis of Patients With Moyamoya Disease. Kaijiang Kang, et al. Front Genet. 2022;13:816919. PMC9163834, F7

Target genes in the KEGG Wnt pathway map generated using DAVID software. The results indicated that 35 genes (highlighted in red) in the Wnt pathway may be associated with seven differentially expressed miRNAs.

Automatic matches of the figure's words to Homo sapiens gene names (unchecked): CER1, NOTUM, SOST, RYK, INVS, APC, CUL1, PPARA
